Platycodon fluidextract, glycyrrhiza extract, plantago herb extract, peony root extract and dihydrocodeine phosphate
KEGG drug D08697
Also called: Opisezol codeine (TN)

Properties:
* Component: Platycodon fluidextract, Glycyrrhiza extract, Plantago herb extract, Peony root extract, Dihydrocodeine phosphate

Efficacy:
* Antitussive, Expectorant

Metabolism:
* Enzyme: UGT2B7, UGT2B4; CYP3A4, CYP2D6

Class:
* Metabolizing enzyme substrate
* DG01644  CYP2D6 substrate
* DG01633  CYP3A/CYP3A4 substrate
* DG02913  CYP3A4 substrate
* DG02924  UGT substrate
* DG03189  UGT2B4 substrate
* DG03190  UGT2B7 substrate

Classification:
* Drug groups > Metabolizing enzyme substrate > DG01644  CYP2D6 substrate
* Drug groups > Metabolizing enzyme substrate > DG01633  CYP3A/CYP3A4 substrate > DG02913  CYP3A4 substrate
* Drug groups > Metabolizing enzyme substrate > DG02924  UGT substrate > DG03189  UGT2B4 substrate
* Drug groups > Metabolizing enzyme substrate > DG02924  UGT substrate > DG03190  UGT2B7 substrate
* Drug metabolizing enzymes and transporters [br08309.html] > Drug metabolizing enzymes

Comment:
* Dihydrocodeine phosphate is metabolized by UGT2B7, UGT2B4 with some contribution from CYP3A4 and CYP2D6.

Cross-references:
* PubChem: 96025380
